Mthfd1: innate immunity interactions
Curated in InnateDB. Organism: Mus musculus.

- Mthfd1 interacts with Nxn (physical association). anti tag coimmunoprecipitation, fibroblast, embryonic fibroblast cell line, PMID 20400501